Left side:
- 1-heptadecanoyl-sn-glycero-3-phosphate [1-heptadecanoyl-sn-glycero-3-phosphate(2−)]: CHEBI:74554; formula C20H39O7P, charge -2; SMILES CCCCCCCCCCCCCCCCC(=O)OC[C@@H](O)COP(=O)([O-])[O-]
- octadecanoyl-CoA [stearoyl-CoA(4−)]: CHEBI:57394; formula C39H66N7O17P3S, charge -4; SMILES CCCCCCCCCCCCCCCCCC(=O)SCCNC(=O)CCNC(=O)[C@H](O)C(C)(C)COP(=O)([O-])OP(=O)([O-])OC[C@H]1O[C@@H](n2cnc3c(N)ncnc32)[C@H](O)[C@@H]1OP(=O)([O-])[O-]
Right side:
- 1-heptadecanoyl-2-octadecanoyl-sn-glycero-3-phosphate [1-heptadecanoyl-2-stearoyl-sn-glycero-3-phosphate(2−)]: CHEBI:84429; formula C38H73O8P, charge -2; SMILES CCCCCCCCCCCCCCCCCC(=O)O[C@H](COC(=O)CCCCCCCCCCCCCCCC)COP(=O)([O-])[O-]
- CoA [coenzyme A(4−)]: CHEBI:57287; formula C21H32N7O16P3S, charge -4; SMILES CC(C)(COP(=O)([O-])OP(=O)([O-])OC[C@H]1O[C@@H](n2cnc3c(N)ncnc32)[C@H](O)[C@@H]1OP(=O)([O-])[O-])[C@@H](O)C(=O)NCCC(=O)NCCS
Reaction SMILES (left to right): CCCCCCCCCCCCCCCCC(=O)OC[C@@H](O)COP(=O)([O-])[O-].CCCCCCCCCCCCCCCCCC(=O)SCCNC(=O)CCNC(=O)[C@H](O)C(C)(C)COP(=O)([O-])OP(=O)([O-])OC[C@H]1O[C@@H](N2C=NC3=C2N=CN=C3N)[C@H](O)[C@@H]1OP(=O)([O-])[O-]>>CCCCCCCCCCCCCCCCCC(=O)O[C@H](COC(=O)CCCCCCCCCCCCCCCC)COP(=O)([O-])[O-].CC(C)(COP(=O)([O-])OP(=O)([O-])OC[C@H]1O[C@@H](N2C=NC3=C2N=CN=C3N)[C@H](O)[C@@H]1OP(=O)([O-])[O-])[C@@H](O)C(=O)NCCC(=O)NCCS
Status: approved, chemically balanced.

Enzymes curated in Swiss-Prot (1 proteins, 1 organisms):
- Saccharomyces cerevisiae (strain ATCC 204508 / S288c) (Baker's yeast): CST26, 2-acyl-1-lysophosphatidylinositol acyltransferase (P38226; physiological direction left-to-right; experimental; PMID:20694142)

Literature: PMID:20694142

These participants make up RHEA:44392: 1-heptadecanoyl-sn-glycero-3-phosphate + octadecanoyl-CoA = 1-heptadecanoyl-2-octadecanoyl-sn-glycero-3-phosphate + CoA
